MNXR186301: CYP79A1

Reaction: N,N-dihydroxy-L-tyrosine + Flavin + H2O = Reduced flavin + N-hydroxy-L-tyrosine + O2
Not balanced or not checked.
Compounds:
- N,N-dihydroxy-L-tyrosine (MNXM2136; chebi:57270), C9H10NO5, charge -1, SMILES O=C([O-])[C@H](CC1=CC=C(O)C=C1)N(O)O
- Flavin (MNXM729101; seedM:cpd11630), C12H9N4O2*, charge 0, SMILES [*]N1C2=CC(C)=C(C)C=C2N=C2C(=O)NC(=O)N=C21
- H2O (WATER; mnx:WATER), H2O, charge 0, SMILES [H]O[H]
- Reduced flavin (MNXM728242; seedM:cpd21035), C12H11N4O2*, charge 0, SMILES [*]N1C2=CC(C)=C(C)C=C2NC2C(=O)NC(=O)N=C21
- N-hydroxy-L-tyrosine (MNXM731390; chebi:58547), C9H10NO4, charge -1, SMILES O=C([O-])[C@H](CC1=CC=C(O)C=C1)NO
- O2 (MNXM735438; chebi:15379), O2, charge 0, SMILES O=O

The same reaction in each source database:
- ModelSEED rxn45438 (CYP79A1): O2 + N-Hydroxy-L-tyrosine + Reduced flavin = H2O + H+ + N,N-Dihydroxy-L-tyrosine + Flavin
